Organism: Streptomyces griseus subsp. griseus (strain JCM 4626 / CBS 651.72 / NBRC 13350 / KCC S-0626 / ISP 5235)

Sub-pathway: biotin from 7,8-diaminononanoate
Step 2 of 2: Biotin synthase, gene bioB (SGR_6282), UniProt B1W5F4, EC 2.8.1.6
  (4R,5S)-dethiobiotin + (sulfur carrier)-SH + 2 reduced [2Fe-2S]-[ferredoxin] + 2 S-adenosyl-L-methionine = (sulfur carrier)-H + biotin + 2 5'-deoxyadenosine + 2 L-methionine + 2 oxidized [2Fe-2S]-[ferredoxin] [RHEA:22060]
  Cofactors: [4Fe-4S] cluster, [2Fe-2S] cluster
  Function: Catalyzes the conversion of dethiobiotin (DTB) to biotin by the insertion of a sulfur atom into dethiobiotin via a radical-based mechanism.
  Evidence for the pathway: by sequence model

Pathway: biotin biosynthesis (cofactor biosynthesis) in Streptomyces griseus subsp. griseus (strain JCM 4626 / CBS 651.72 / NBRC 13350 / KCC S-0626 / ISP 5235).
